Reaction: formate:ferricytochrome-b1 oxidoreductase
KEGG reaction R03146

[Equation]
Formate + 2 Ferricytochrome b1 <=> CO2 + 2 Ferrocytochrome b1 + 2 H+

[Compounds]
- CO2 (C00011, CO2)
- Formate (C00058, CH2O2)
- H+ (C00080, H)
- Ferricytochrome b1 (C00995)
- Ferrocytochrome b1 (C00998)

[Substrate-product pairs]
- CO2 / Formate (RC02796)

[Pathways]
- Glyoxylate and dicarboxylate metabolism (map00630)
- Metabolic pathways (map01100)

[Enzymes]
- formate dehydrogenase (cytochrome) (EC 1.2.2.1)

[Cross-references]
- RHEA: 21523
